One subsystem of Imam2011_RhodobacterSphaeroides_MetabolicNetwork (BioModels MODEL1106220000), a genome-scale metabolic model of Cereibacter sphaeroides: 1 reaction and 1 gene.

1. putative selenocysteine lyase
   Selenocysteine + H + Reducedferredoxin ⇌ Selenide + L-Alanine + Oxidizedferredoxin  (cytosol)
   Genes: RSP_0431

Subsystem: Selenoamino acid metabolism